# Glutathione Synthetase Deficiency (SMP0000337, PW000073)

Organism: Homo sapiens
Category: Disease

## Description
Glutathione Synthetase Deficiency (5-Oxoprolinuria; Pyroglutamic Aciduria; GSD) is a rare inborn error of metabolism (IEM) which arises from a disfunctional gene called GSS. This gene is responsible for glutathione synthetase. Glutathione synthetase is the second enzyme in the glutathione biosynthesis pathway. It catalyses the condensation of gamma-glutamylcysteine and glycine, to form glutathione. A defect in this enzyme results in accumulation of pyroglutamic acid and gamma-glutamylcysteine in urine and blood; decrease level of glutathione in erythrocytes; increase urinary excretion of 5-oxoproline. GSD is typically distinguished by three levels of severity. Those levels naturally being mild, moderate and severe. Being with the former, mild GSD can lead to a harmful condition known as hemolytic anemia. This occurs when red blood cells are destroyed. Although not as common, it is also possible for patients affected with GSD to excrete in their urine elevated quantities of 5-oxoproline (hence the other name for this condition shown in the first sentence of this description). The accumulation of high levels of 5-oxoproline (and hence the elevated level of secretion of this compound) is a direct consequence of glutathione being improperly processed by the body. Turning now to the second level of severity, moderate, it is typical to see affected patients experience experience the two symptoms described above, in addition to metabolic acidosis. The latter condition being the consequence of high acidity levels in the blood as well as other tissues. Finally, individuals with severe GSD may suffer from a wide variety of neurological symptoms. This could include anything from ataxia and slowed reactions, to psychomotor retardation, mental retardation and seizures.

## Reactions
1. Transport: Glutathione [Mitochondrion] => Glutathione [Cytoplasm]
2. Hydrogen peroxide + 2 Glutathione => 2 Water + Oxidized glutathione; enzyme: Glutathione peroxidase 1 (GPX1); EC 1.11.1.9; in Cytoplasm
3. Oxidized glutathione + NADPH <=> 2 Glutathione + NADP; enzyme: Glutathione reductase, mitochondrial (GSR); EC 1.8.1.7; in Mitochondrion
4. Glutathione + Bromomethane => S-(methyl)glutathione + Hydrogen bromide; enzyme: Glutathione S-transferase omega-2 (GSTO2); in Cytosol
5. S-(methyl)glutathione + Water => Methyl-S-Cysteinylglycine + L-Glutamic acid; enzyme: Gamma-glutamyltransferase 6 (GGT6); in Cytosol
6. Methyl-S-Cysteinylglycine + Water => Methyl-S-cystein + Glycine; enzyme: Caspase-7 (CASP7), Aminopeptidase N (ANPEP); EC 3.4.11.2; in Cytosol
7. Glycine + Adenosine triphosphate + γ-Glutamylcysteine => Adenosine diphosphate + Phosphoric acid + Glutathione; enzyme: Glutathione synthetase (GSS); EC 6.3.2.3; in Cytoplasm
8. Glutathione + L-amino acid => Cysteinylglycine + (5-L-Glutamyl)-L-amino acid; enzyme: Gamma-glutamyltransferase 6 (GGT6); in Cell Membrane
9. (5-L-Glutamyl)-L-amino acid => L-amino acid + Pyroglutamic acid; enzyme: Gamma-glutamylcyclotransferase (GGCT); EC 2.3.2.4; in Cytosol
10. Adenosine triphosphate + Pyroglutamic acid + 2 Water => Adenosine diphosphate + Phosphoric acid + L-Glutamic acid; enzyme: 5-oxoprolinase (OPLAH); EC 3.5.2.9; in Cytosol
11. Cysteinylglycine + Water => L-Cysteine + Glycine; enzyme: Aminopeptidase N (ANPEP), Caspase-7 (CASP7); EC 3.4.11.2; in Cytosol
12. L-Cysteine + Adenosine triphosphate + L-Glutamic acid => Adenosine diphosphate + Phosphoric acid + γ-Glutamylcysteine; enzyme: Glutamate--cysteine ligase (GCLM, GCLC); EC 6.3.2.2; in Cytosol
13. γ-Glutamylcysteine => L-Cysteine + Pyroglutamic acid; enzyme: Gamma-glutamylcyclotransferase (GGCT); EC 2.3.2.4; in Cytosol

## Linked pathways
Cysteine Metabolism (SMP0000013) via L-Cysteine; Taurine and Hypotaurine Metabolism (SMP0000021) via L-Cysteine; Glutamate Metabolism (SMP0000072) via L-Glutamic acid

## Proteins
Caspase-7 (CASP7, P55210); Glutathione synthetase (GSS, P48637); 5-oxoprolinase (OPLAH, O14841); Gamma-glutamyltransferase 6 (GGT6, Q6P531); Glutamate--cysteine ligase regulatory subunit (GCLM, P48507); Glutamate--cysteine ligase catalytic subunit (GCLC, P48506); Gamma-glutamylcyclotransferase (GGCT, O75223); Aminopeptidase N (ANPEP, P15144); Glutathione reductase, mitochondrial (GSR, P00390); Glutathione S-transferase omega-2 (GSTO2, Q9H4Y5); Glutathione peroxidase 1 (GPX1, P07203)

## Metabolites
(5-L-Glutamyl)-L-amino acid; Adenosine diphosphate; Adenosine triphosphate; Bromomethane; Cysteinylglycine; Glutathione; Glycine; Hydrogen bromide; Hydrogen peroxide; L-Cysteine; L-Glutamic acid; L-amino acid; Methyl-S-Cysteinylglycine; Methyl-S-cystein; NADP; NADPH; Oxidized glutathione; Phosphoric acid; Pyroglutamic acid; S-(methyl)glutathione; Water; γ-Glutamylcysteine

## References
PMID 1770788, PMID 15717202, PMID 1986110, PMID 8896573, PMID 15990954, PMID 21802407, PMID 22995213, PMID 9875551, PMID 3890714, PMID 18796312, PMID 3053703, PMID 23206830, PMID 7646467, PMID 19672693